RHEA:81819: 24-methylpentacosan-1-ol + (9Z)-octadecenoyl-CoA = 1-O-24-methylpentacosyl (9Z)-octadecenoate + CoA

Left side:
- 24-methylpentacosan-1-ol: CHEBI:84917; formula C26H54O, charge 0; SMILES CC(C)CCCCCCCCCCCCCCCCCCCCCCCO
- (9Z)-octadecenoyl-CoA [oleoyl-CoA(4−)]: CHEBI:57387; formula C39H64N7O17P3S, charge -4; SMILES CCCCCCCC/C=C\CCCCCCCC(=O)SCCNC(=O)CCNC(=O)[C@H](O)C(C)(C)COP(=O)([O-])OP(=O)([O-])OC[C@H]1O[C@@H](n2cnc3c(N)ncnc32)[C@H](O)[C@@H]1OP(=O)([O-])[O-]
Right side:
- 1-O-24-methylpentacosyl (9Z)-octadecenoate [1-O-24-methylpentacosyl oleate]: CHEBI:232014; formula C44H86O2, charge 0; SMILES CCCCCCCC/C=C\CCCCCCCC(=O)OCCCCCCCCCCCCCCCCCCCCCCCC(C)C
- CoA [coenzyme A(4−)]: CHEBI:57287; formula C21H32N7O16P3S, charge -4; SMILES CC(C)(COP(=O)([O-])OP(=O)([O-])OC[C@H]1O[C@@H](n2cnc3c(N)ncnc32)[C@H](O)[C@@H]1OP(=O)([O-])[O-])[C@@H](O)C(=O)NCCC(=O)NCCS
Reaction SMILES (left to right): CC(C)CCCCCCCCCCCCCCCCCCCCCCCO.CCCCCCCC/C=C\CCCCCCCC(=O)SCCNC(=O)CCNC(=O)[C@H](O)C(C)(C)COP(=O)([O-])OP(=O)([O-])OC[C@H]1O[C@@H](N2C=NC3=C2N=CN=C3N)[C@H](O)[C@@H]1OP(=O)([O-])[O-]>>CCCCCCCC/C=C\CCCCCCCC(=O)OCCCCCCCCCCCCCCCCCCCCCCCC(C)C.CC(C)(COP(=O)([O-])OP(=O)([O-])OC[C@H]1O[C@@H](N2C=NC3=C2N=CN=C3N)[C@H](O)[C@@H]1OP(=O)([O-])[O-])[C@@H](O)C(=O)NCCC(=O)NCCS
Status: approved, chemically balanced.
Specific form of: a very long-chain fatty alcohol + a fatty acyl-CoA = a very-long-chain alcohol wax ester + CoA (RHEA:81823)

Literature: PMID:35238077
